Left side:
- aminoacetaldehyde [ammonioacetaldehyde]: CHEBI:58213; formula C2H6NO, charge 1; SMILES [NH3+]CC=O
- H2O [water]: CHEBI:15377; formula H2O, charge 0; SMILES O
- 2 x oxidized [4Fe-4S]-[ferredoxin]: GENERIC:18797; reactive part [4Fe-4S](2+) cluster (CHEBI:33722)
Right side:
- 2 x reduced [4Fe-4S]-[ferredoxin]: GENERIC:18798; reactive part [4Fe-4S](1+) cluster (CHEBI:33723)
- glycine [glycine zwitterion]: CHEBI:57305; formula C2H5NO2, charge 0; SMILES [NH3+]CC(=O)[O-]
- 3 x H(+) [hydron]: CHEBI:15378; formula H, charge 1; SMILES [H+]
Reaction SMILES (left to right): [NH3+]CC=O.[SH]12[Fe]3[SH]4[Fe]1[SH]1[Fe+]2[SH]3[Fe+]41.[SH]12[Fe]3[SH]4[Fe]1[SH]1[Fe+]2[SH]3[Fe+]41.[H]O[H]>>[SH]12[Fe]3[SH]4[Fe]1[SH]1[Fe]2[SH]3[Fe+]41.[SH]12[Fe]3[SH]4[Fe]1[SH]1[Fe]2[SH]3[Fe+]41.[NH3+]CC(=O)[O-].[H+].[H+].[H+]
Status: approved, chemically balanced.

Enzymes curated in Swiss-Prot (1 proteins, 1 organisms):
- Pyrococcus furiosus (strain ATCC 43587 / DSM 3638 / JCM 8422 / Vc1): wor5, Aliphatic sulfonate oxidoreductase, WOR-like subunit (E7FHH1; experimental; PMID:36269456)

Literature: PMID:36269456

These participants make up RHEA:80639: aminoacetaldehyde + 2 oxidized [4Fe-4S]-[ferredoxin] + H2O = 2 reduced [4Fe-4S]-[ferredoxin] + glycine + 3 H(+)
Cross-references: MetaCyc RXN-24531
Comment: RHEA:80639 part of RHEA:80087
Specific form of: 2 oxidized [4Fe-4S]-[ferredoxin] + an aldehyde + H2O = 2 reduced [4Fe-4S]-[ferredoxin] + a carboxylate + 3 H(+) (RHEA:80651)
